Organism: Clostridium botulinum (strain 657 / Type Ba4)

Sub-pathway: LL-2,6-diaminopimelate from (S)-tetrahydrodipicolinate (acetylase route)
Step 1 of 3: 2,3,4,5-tetrahydropyridine-2,6-dicarboxylate N-acetyltransferase, gene dapH (CLJ_B3427), UniProt C3KTL7, EC 2.3.1.89
  (S)-2,3,4,5-tetrahydrodipicolinate + acetyl-CoA + H2O = L-2-acetamido-6-oxoheptanedioate + CoA [RHEA:13085]
  Function: Catalyzes the transfer of an acetyl group from acetyl-CoA to tetrahydrodipicolinate.
  Evidence for the pathway: by sequence model

Pathway: L-lysine biosynthesis via DAP pathway (amino-acid biosynthesis) in Clostridium botulinum (strain 657 / Type Ba4).
